Reaction: Dihydrolipolprotein (gcvH) (MNXM1093007) + NAD(+) (MNXM8) = GcvH N6-(lipoyl)lysine (MNXM1093008) + NADH (MNXM10)
Not balanced or not checked.
Compounds:
- Dihydrolipolprotein (gcvH) (MNXM1093007; biggM:gcvHdhlip)
- NAD(+) (MNXM8; chebi:57540), C21H26N7O14P2, charge -1, SMILES NC(=O)C1=CC=C[N+]([C@@H]2O[C@H](COP(=O)([O-])OP(=O)([O-])OC[C@H]3O[C@@H](N4C=NC5=C4N=CN=C5N)[C@H](O)[C@@H]3O)[C@@H](O)[C@H]2O)=C1
- GcvH N6-(lipoyl)lysine (MNXM1093008; biggM:gcvhlipl)
- NADH (MNXM10; chebi:57945), C21H27N7O14P2, charge -2, SMILES NC(=O)C1=CN([C@@H]2O[C@H](COP(=O)([O-])OP(=O)([O-])OC[C@H]3O[C@@H](N4C=NC5=C4N=CN=C5N)[C@H](O)[C@@H]3O)[C@@H](O)[C@H]2O)C=CC1

The same reaction in each source database:
- BiGG: H+ + Nicotinamide adenine dinucleotide - reduced + GcvH N6-(lipoyl)lysine = Nicotinamide adenine dinucleotide + Dihydrolipolprotein (gcvH)

Names: Glycine-cleavage complex

Source identifiers: BiGG GCCc_1
MetaNetX MNXR157528
